L-dehydroascorbate (cpd40024) in ModelSEED biochemistry

formula C6H6O6, charge 0; SMILES O=C1OC([C@@H](O)CO)C(=O)C1=O; InChIKey SBJKKFFYIZUCET-SZSCBOSDSA-N

Synonyms: 2-[(1S)-1,2-dihydroxyethyl]-3,4,5-trioxotetrahydrofuran-2-ide; L-dehydroascorbate anion; L-dehydroascorbic acid(1-); dehydro-L-ascorbate

ChEBI 58539

Formed in:
- O2 + 2 L-Ascorbate + 2 H+ => 2 H2O + 2 L-dehydroascorbate (rxn48846)
- L-Ascorbate + H+ + Violaxanthin <=> H2O + Antheraxanthin + L-dehydroascorbate (rxn48981)
- L-Ascorbate + 2 Fe(III)-[cytochrome c] <=> 2 H+ + L-dehydroascorbate + 2 Fe(II)-[cytochrome c] (rxn49016)
- L-Ascorbate + H+ + Antheraxanthin <=> H2O + Zeaxanthin + L-dehydroascorbate (rxn49433)
- H2O2 + L-Ascorbate + H+ => 2 H2O + L-dehydroascorbate (rxn49521)
- O2 + L-Ascorbate + H+ + 1-Aminocyclopropane-1-carboxylate => 2 H2O + CO2 + HCN + Ethylene + L-dehydroascorbate (rxn49558)
- 3 H+ + 2 Ascorbate radical => L-Ascorbate + L-dehydroascorbate (rxn49942)
- L-Galactono-1,4-lactone + 4 Fe(III)-[cytochrome c] <=> 5 H+ + L-dehydroascorbate + 4 Fe(II)-[cytochrome c] (rxn50069)
- 2 L-Ascorbate + 2 H+ + Violaxanthin <=> 2 H2O + Zeaxanthin + 2 L-dehydroascorbate (rxn50070)
- O2 + L-Ascorbate + H+ + Tyramine => H2O + Octopamine + L-dehydroascorbate (rxn54227)
- L-dehydroascorbate [outside] <=> L-dehydroascorbate [inside] (rxn54861)
Consumed in:
- 2 GSH + L-dehydroascorbate <=> L-Ascorbate + H+ + Oxidized glutathione (rxn49624)
- H2O + L-dehydroascorbate <=> H+ + 2,3-Dioxo-L-gulonate (rxn56892)